# adhesion G protein-coupled receptor E4
KEGG ortholog K08445
Symbol: ADGRE4, EMR4

Functional classification
  KEGG Orthology (KO) > Brite Hierarchies > Protein families: metabolism > Peptidases and inhibitors
  KEGG Orthology (KO) > Brite Hierarchies > Protein families: signaling and cellular processes > G protein-coupled receptors
  Peptidases and inhibitors > Mixed peptidases > Family P2
  G protein-coupled receptors > Adhesion receptor family > EGF-like module-containing mucin-like hormone receptor-like (EMR)

Genes in model organisms
  Mus musculus (house mouse): Adgre4
  Rattus norvegicus (rat): Adgre4

References
  Hamann J et al. Inactivation of the EGF-TM7 receptor EMR4 after the Pan-Homo divergence. Eur J Immunol 33:1365-71 (2003) PMID:12731063
